Automatic matches of the figure's words to Homo sapiens gene names (unchecked): DPP4, TLR4, HMGB1, NLRP3, MTOR, SQSTM1, BCL2, BAX

Caption: An outline of the mechanisms that intercede linagliptin’s amelioration of cadmium-evoked testicular impairment. According to the current findings, the proposed mechanisms are: (A,A′) Curbing the inflammatory responses, including HMGB1/TLR4/NF-κB and NLRP3/caspase-1/IL-1β pathways in the testes of cadmium-intoxicated rats. (B) Stimulation of the autophagy response with activation of AMPK/mTOR pathway in the testes of cadmium-intoxicated rats. (C) Interference with the pro-apoptotic responses, including Bax downregulation, Bcl2 upregulation, and caspase 3 inhibition in the testes of cadmium-intoxicated rats. Of note, the beneficial outcomes of linagliptin are mainly due to DPP-4 inhibition, which has been linked to marked anti-inflammatory/immune-modulatory actions [,]. DPP-4 inhibition triggers several downstream targets, including the upregulated protein expression of SDF-1α, which prompts intensified testicular repair and regeneration [,]. Moreover, the beheld activation of autophagy may suppress the pro-inflammatory responses/NLRP3 inflammasome activation [,] and limit the proapoptotic responses [,,] in the testes of cadmium-intoxicated rats. Activation is represented by solid arrows, whereas inhibition is depicted by blunt arrows. The question marks denote unknown mechanisms.
Paper: Repositioning Linagliptin for the Mitigation of Cadmium-Induced Testicular Dysfunction in Rats: Targeting HMGB1/TLR4/NLRP3 Axis and Autophagy. Hany H. Arab, et al. Pharmaceuticals (Basel). 2022 Jul;15(7):852. PMC9319949, F11
Pathway figure: Repositioning Linagliptin for the Mitigation of Cadmium-Induced Testicular Dysfunction in Rats: Targeting HMGB1/TLR4/NLRP3 Axis and Autophagy
